MNXR196760: reaction in the MetaNetX namespace

Reaction: flucytosine + H(+) + H2O = 5-FU + NH4(+)
Mass and charge balanced.
Compounds:
- flucytosine (MNXM1100916; chebi:5100), C4H4FN3O, charge 0, SMILES NC1=NC(=O)NC=C1F
- H(+) (MNXM1; mnx:PROTON), H, charge 1, SMILES [H+]
- H2O (WATER; mnx:WATER), H2O, charge 0, SMILES [H]O[H]
- 5-FU (MNXM1368742; seedM:cpd04810), C4H3FN2O2, charge 0, SMILES O=C1N=CC(F)C(=O)N1
- NH4(+) (MNXM729302; chebi:28938), H4N, charge 1, SMILES [H][N+]([H])([H])[H]

The same reaction in each source database:
- ModelSEED rxn43783: H2O + H+ + 5-FC = NH3 + 5-FU
